Glycogen
Mus musculus, Comparative Toxicogenomics Database, MeSH D006003

Interactions in context:
- [DUSP8 protein affects the susceptibility to Dietary Fats] which affects the abundance of Glycogen (PMID 32780722)
- [Fluoxetine results in increased expression of and results in increased activity of HTR2B protein] which results in increased metabolism of Glycogen (PMID 11930908)
- [LEPR protein affects the susceptibility to Arsenic] which affects the abundance of Glycogen (PMID 37131019)
- NFE2L2 protein affects the reaction [Streptozocin results in decreased abundance of Glycogen] (PMID 20086057)
- NONO gene mutant form results in decreased abundance of Glycogen (PMID 29358041)
- SRC protein promotes the reaction [Tetrachlorodibenzodioxin results in decreased abundance of Glycogen] (PMID 11882352)

Effects on cell and tissue processes:
- [bisphenol AF affects cellular response to xenobiotic stimulus] which results in decreased abundance of Glycogen, in Liver (PMID 30145421)
- [bisphenol S affects cellular response to xenobiotic stimulus] which results in decreased abundance of Glycogen, in Liver (PMID 30145421)
- [Acrylamide affects glycogen metabolic process] which results in decreased abundance of Glycogen, in Liver (PMID 34896238)
- [[Air Pollutants results in increased abundance of Particulate Matter] which affects glycogen metabolic process] which results in decreased abundance of Glycogen, in Liver (PMID 32780721)
- [bisphenol A affects glycogen metabolic process] which results in increased abundance of Glycogen, in Liver (PMID 32623698)
- [Cadmium affects glycogen metabolic process] which results in increased abundance of Glycogen, in Kidney (PMID 37270049)
- [[Cadmium co-treated with Arsenic co-treated with Mercury co-treated with Diclofenac co-treated with flumequine] affects glycogen metabolic process] which results in decreased abundance of Glycogen, in Liver (PMID 38945390)
- celastrol affects the reaction [[[Dietary Fats affects the susceptibility to INS1 protein] which affects glycogen metabolic process] which affects the abundance of Glycogen], in Quadriceps Muscle (PMID 35679966)
- celastrol inhibits the reaction [[Dietary Fats affects glycogen metabolic process] which results in decreased abundance of Glycogen], in Quadriceps Muscle (PMID 35679966)
- [decabromodiphenyl ethane affects glycogen metabolic process] which results in decreased abundance of Glycogen, in Liver (PMID 35817173)
- [Dietary Fats affects glycogen metabolic process] which results in decreased abundance of Glycogen, in Liver (PMID 32780721)
- [Dietary Fats affects glycogen metabolic process] which results in decreased abundance of Glycogen, in Quadriceps Muscle (PMID 35679966)
- [[Dietary Fats affects the susceptibility to INS1 protein] which affects glycogen metabolic process] which affects the abundance of Glycogen, in Quadriceps Muscle (PMID 35679966)
- Diethylhexyl Phthalate promotes the reaction [[[Streptozocin co-treated with Dietary Fats] results in increased glycogen metabolic process] which results in decreased abundance of Glycogen], in Liver (PMID 33484791)
- ginsenoside Rh1 inhibits the reaction [[bisphenol A affects glycogen metabolic process] which results in increased abundance of Glycogen], in Liver (PMID 32623698)
- [[INSR protein affects the susceptibility to Dietary Fats] which affects glycogen metabolic process] which affects the abundance of Glycogen, in Liver (PMID 34801552)
- jujuboside A inhibits the reaction [[LEPR mutant form affects glycogen metabolic process] which results in decreased abundance of Glycogen], in Liver (PMID 39059604)
- [LEPR mutant form affects glycogen metabolic process] which results in decreased abundance of Glycogen, in Liver (PMID 39059604)
- [[propiconazole affects the susceptibility to Dietary Fats] which affects glycogen metabolic process] which affects the abundance of Glycogen, in Liver (PMID 39718591)
- [sodium arsenite affects glycogen metabolic process] which results in decreased abundance of Glycogen, in Liver (PMID 33743404)
- Sodium Selenite inhibits the reaction [[[Cadmium co-treated with Arsenic co-treated with Mercury co-treated with Diclofenac co-treated with flumequine] affects glycogen metabolic process] which results in decreased abundance of Glycogen], in Liver (PMID 38945390)
- [Streptozocin affects glycogen metabolic process] which results in decreased abundance of Glycogen, in Liver (PMID 34896238)
- [[Streptozocin co-treated with Acrylamide] affects glycogen metabolic process] which results in decreased abundance of Glycogen, in Liver (PMID 34896238)
- [[Streptozocin co-treated with Dietary Fats] results in increased glycogen metabolic process] which results in decreased abundance of Glycogen, in Liver (PMID 33484791)
- [penconazole affects glycolipid metabolic process] which results in decreased abundance of Glycogen, in Liver (PMID 31733957)
- [[HGF protein co-treated with Dimethyl Sulfoxide co-treated with Butyric Acid] results in increased hepatocyte differentiation] which results in increased abundance of Glycogen, in Embryonic Stem Cells (PMID 23108452)
- [perfluorooctanoic acid results in increased negative regulation of glycogen biosynthetic process] which results in decreased abundance of Glycogen, in Liver (PMID 35066053)
- [cyanoginosin LR affects regulation of carbohydrate metabolic process] which results in decreased abundance of Glycogen, in Liver (PMID 26984711)
- [perfluorooctane sulfonic acid affects regulation of glucose metabolic process] which results in decreased abundance of Glycogen, in Liver (PMID 31926186)
